Organism: Mus musculus
Source: MitoCarta3.0 (Rath et al. 2021, PMID:33174596)

Members (13):
- Elac2 (elaC ribonuclease Z 2): (matrix)
- Fastk (Fas-activated serine/threonine kinase): (inner membrane)
- Fastkd1 (FAST kinase domains 1): (matrix)
- Fastkd2 (FAST kinase domains 2): (matrix)
- Fastkd3 (FAST kinase domains 3): (matrix)
- Fastkd5 (FAST kinase domains 5): (matrix)
- Grsf1 (G-rich RNA sequence binding factor 1): (matrix)
- Hsd17b10 (hydroxysteroid (17-beta) dehydrogenase 10): (matrix)
- Prorp (protein only RNase P catalytic subunit): (matrix)
- Ptcd2 (pentatricopeptide repeat domain 2): (matrix)
- Tbrg4 (transforming growth factor beta regulated gene 4): (matrix)
- Trmt10c (tRNA methyltransferase 10C, mitochondrial RNase P subunit): (matrix)
- Ybey (ybeY metallopeptidase): (matrix)

Mitochondrial pathway: Polycistronic mtRNA processing
Parent terms: is a mtRNA metabolism
